ATP-dependent RNA helicase DHX36
KEGG ortholog K14442
Symbol: DHX36, RHAU
EC: 5.6.2.6

[Pathways]
- RNA degradation (map03018)

[Functional classification]
- KEGG Orthology (KO) > Brite Hierarchies > Protein families: genetic information processing > Messenger RNA biogenesis
- KEGG Orthology (KO) > Brite Hierarchies > Protein families: genetic information processing > Translation factors
- Enzymes > 5. Isomerases > 5.6  Isomerases altering macromolecular conformation > 5.6.2  Enzymes altering nucleic acid conformation > 5.6.2.6  RNA 3'-5' helicase
- Messenger RNA biogenesis > Eukaryotic type > mRNA degradation factors > 3'-5' decay > Other 3'-5' decay factors
- Translation factors > Eukaryotic type > Initiation factors > Initiation associated factors

[Genes in model organisms]
- Homo sapiens (human): DHX36
- Mus musculus (house mouse): Dhx36
- Drosophila melanogaster (fruit fly): Rhau
- Arabidopsis thaliana (thale cress): NIH, AT1G48650, AT2G01130, HVT1, AT2G35920, ABO6
- Rattus norvegicus (rat): Dhx36
- Danio rerio (zebrafish): dhx36
- Oryza sativa japonica (Japanese rice): 4325502, 4326075, 4334111, 4348871

[Cross-references]
- GO: 0034458

[References]
- Tran H et al. Facilitation of mRNA deadenylation and decay by the exosome-bound, DExH protein RHAU. Mol Cell 13:101-11 (2004) doi:10.1016/S1097-2765(03)00481-7
